Pathway figure: IGF-1R Signaling Pathway
Paper: Inhibition of insulin-like growth factor receptor: end of a targeted therapy?. Rathi N. Pillai, et al. Transl Lung Cancer Res. 2013 Feb;2(1):14-22. PMC4367644, F1
Automatic matches of the figure's words to Homo sapiens gene names (unchecked): IGF1, IGF1R, PTEN, PDK1, BAD, MTOR

Caption: IGF-1R Signaling Pathway. IGF-1 is regulated by binding to insulin growth factor binding protein (IGFBP). Free IGF-1 can bind to IGF-1R, and activate downstream signaling through the insulin receptor substrate (IRS) to promote cell growth and proliferation (Ras/Raf/MEK pathway) and cell survival and cell cycle progression (PI3K/AKT/mTOR pathway)
